PhnR regulon
Pseudomonas fluorescens Pf-5, RegPrecise 3

Biological process: Phosphonate utilization; 2-aminoethylphosphonate utilization
Regulator family: GntR/Others
Regulator locus tag: PFL_4386
Regulog: PhnR - Pseudomonadaceae
Regulator type: Transcription factor
Regulation mode: repressor
Size: 7 genes in 2 operons
Method: comparative genomics reconstruction; positions are relative to the first gene's start codon

Regulated operons:
Operon phnR
  Sites: TGGTCTAGGTCA at -305 (score 4.1); TGGTCTAGTCCA at -26 (score 5.3)
  phnR (PFL_4386): 2-aminoethylphosphonate uptake and metabolism regulator, GntR family
Operon phnS-PF01663-phnU-phnV-phnT-COG0560
  Sites: TGGACTAGACCA at -348 (score 5.4); TGACCTAGACCA at -69 (score 5.3)
  phnS (PFL_4387): 2-aminoethylphosphonate ABC transporter, periplasmic binding component (TC 3.A.1.9.1)
  PF01663 (PFL_4388): type I phosphodiesterase
  phnU (PFL_4389): 2-aminoethylphosphonate ABC transporter, permease protein I (TC 3.A.1.9.1)
  phnV (PFL_4390): 2-aminoethylphosphonate ABC transporter, permease protein II (TC 3.A.1.9.1)
  phnT (PFL_4391): 2-aminoethylphosphonate ABC transporter, ATP-binding protein (TC 3.A.1.9.1)
  COG0560 (PFL_4392): Phosphoserine phosphatase (EC 3.1.3.3)
